Kdm4d (MGI:MGI:3606484)
GO-CAM causal activity model. Organism: Mus musculus.

Annotated activities:
- Kdm4d has chromatin DNA binding [PMID 6953429]
- Kdm4d has damaged DNA binding [PMID 24550317]
- Kdm4d has histone H3K9 demethylase activity [PMID 16738407, PMID 21293030, PMID 24550317]
- Kdm4d has histone demethylase activity [PMID 19144645]
- Kdm4d acts causally upstream of or within positive regulation of double-strand break repair via nonhomologous end joining [PMID 24550317]
- Kdm4d acts causally upstream of or within positive regulation of chromatin binding [PMID 24550317]
- Kdm4d acts causally upstream of or within DNA damage response [PMID 24550317]
- Kdm4d acts causally upstream of or within regulation of protein phosphorylation [PMID 24550317]
- Kdm4d acts causally upstream of or within double-strand break repair via homologous recombination [PMID 24550317]
- Kdm4d acts causally upstream of or within cellular response to ionizing radiation [PMID 24550317]
Other statements:
- Kdm4d (located in nucleus) [PMID 24550317]
- Kdm4d (located in pericentric heterochromatin) [PMID 16738407]
- Kdm4d (located in site of double-strand break) [PMID 24550317]